Nonanoyl-CoA (cpd01333) in ModelSEED biochemistry

formula C30H48N7O17P3S, charge -4, mass 904.0; SMILES CCCCCCCCC(=O)SCCNC(=O)CCNC(=O)[C@H](O)C(C)(C)COP(=O)([O-])OP(=O)([O-])OC[C@H]1O[C@@H](n2cnc3c(N)ncnc32)[C@H](O)[C@@H]1OP(=O)([O-])[O-]; InChIKey WLDUTYVSAGSKIV-FUEUKBNZSA-J

Synonyms: 3'-phosphonatoadenosine 5'-(3-{(3R)-3-hydroxy-2,2-dimethyl-4-[(3-{[2-(nonanoylsulfanyl)ethyl]amino}-3-oxopropyl)amino]-4-oxobutyl} diphosphate); nonanoyl-coenzyme A(4-)

KEGG C01942; MetaCyc CPD-7302; ChEBI 76291

Formed in:
- FADH2 + 2-trans-nonenoyl-CoA => FAD + Nonanoyl-CoA (rxn51260)
- ATP + CoA + Nonanoate <=> PPi + AMP + Nonanoyl-CoA (rxn53795)
- CoA + nonanoyl-AMP <=> AMP + H+ + Nonanoyl-CoA (rxn56062)
Consumed in:
- O2 + Nonanoyl-CoA => H2O2 + 2-trans-nonenoyl-CoA (rxn50919)
- H+ + Nonanoyl-CoA + oxidized [electron-transfer flavoprotein] <=> Reduced electron-transferring flavoprotein + 2-trans-nonenoyl-CoA (rxn52575)
- Nonanoyl-CoA + L-seryl-[protein] <=> CoA + O-nonanoyl-L-seryl-[protein] (rxn56504)